calcium heparin
Homo sapiens, Comparative Toxicogenomics Database, MeSH C006871

Calcium heparin results in increased activity of protein:
- SERPINC1 (PMID 55783)
